Operon: yadN
Organism: Escherichia coli K-12 MG1655
Source: RegulonDB 14.5
Location: 156299-156883, reverse strand
Promoter sequences: the transcription start is the capital letter

Genes in order:
1. yadN (b0141): putative fimbrial protein YadN

Transcription units:
- yadN; activated by GlaR. Weak evidence.
